Organism: Prochlorococcus marinus (strain MIT 9313)

Sub-pathway: CO(2) and NH(3) from urea (urease route)
Step 1 of 1: Urease subunit gamma, gene ureA (PMT_2234), UniProt Q7V3V4, EC 3.5.1.5
  urea + 2 H2O + H(+) = hydrogencarbonate + 2 NH4(+) [RHEA:20557]
  Location: Cytoplasm
  Evidence for the pathway: by sequence model
Step 1 of 1: Urease subunit beta, gene ureB (PMT_2235), UniProt Q7V3V3, EC 3.5.1.5
  urea + 2 H2O + H(+) = hydrogencarbonate + 2 NH4(+) [RHEA:20557]
  Location: Cytoplasm
  Evidence for the pathway: by sequence model
Step 1 of 1: Urease subunit alpha, gene ureC (PMT_2236), UniProt Q7V3V2, EC 3.5.1.5
  urea + 2 H2O + H(+) = hydrogencarbonate + 2 NH4(+) [RHEA:20557]
  Cofactors: Ni cation
  Location: Cytoplasm
  Evidence for the pathway: by sequence model

Pathway: urea degradation (nitrogen metabolism) in Prochlorococcus marinus (strain MIT 9313).
